Defibrotide sodium (JAN/USAN)
KEGG drug D07423
Also called: Defitelio (TN)

Efficacy
* Antithrombotic, Thrombogenesis factor regulator

Interactions
* Drug interaction

Classification
* Anatomical Therapeutic Chemical (ATC) classification > B BLOOD AND BLOOD FORMING ORGANS > B01 ANTITHROMBOTIC AGENTS > B01A ANTITHROMBOTIC AGENTS > B01AX Other antithrombotic agents > B01AX01 Defibrotide
* Therapeutic category of drugs in Japan > 3  Agents affecting metabolism > 39  Other agents affecting metabolism > 391  Liver disease agents > 3919  Others
* New drug approvals in the USA [br08319.html] > New molecular entities and new therapeutic biological products
* New drug approvals in Europe [br08329.html] > European public assessment reports (EPAR) authorised medicine
* New drug approvals in Japan [br08318.html] > Drugs with new active ingredients
* New drug approvals in the USA, Europe and Japan [br08328.html] > Approval dates by FDA, EMA and PMDA

Comment
* Polydeoxyribonucleotides from bovine lung or other mammalian organs with molecular weight between 15,000 and 30,000.
* Treatment of hepatic veno-occlusive disease
* Therapeutic category: 3919
* ATC code: B01AX01
* Product: D07423<JP/US>

Cross-references
* CAS: 83712-60-1
* PubChem: 51091757
